Relations between molecules in a Homo sapiens pathway from INOH.
These relations were computed from reaction records, so a cited paper may support only one of the underlying steps. Where INOH names a whole class, such as kinases, every member is listed, tested or not.

Found in complexes with one another: DUSP6, MAPK1.
Found in complexes with one another: DUSP6, MAPK3.

Genes (3): DUSP6, MAPK1, MAPK3

Pathway: Negative feedback regulation of FGF8 signaling by Mkp3 (Xenopus) ( FGF signaling pathway )